Organism: Homo sapiens
Source: DisGeNet, disease

Members (8):
- F10, F2, F5, GGCX, GNAQ, HMOX1, SERPINC1, VKORC1

Category: Blood Coagulation Disorders